POLI: pathway-derived functional interactions
Reactome functional interaction network. Organism: Homo sapiens.

- POLI acts on [catalysis, same complex, shared input] ISG15.
- POLI acts on [catalysis, shared input] UBA7.
- POLI is acted on by [expression control] BATF.
- POLI is functionally linked, without direction, to [same complex, shared input] MAD2L2, PCNA, REV1, REV3L, RFC1, RFC2, RFC3, RFC4, RFC5, RPA1, RPA2, RPA3, RPS27A, TRIM25, UBA52, UBB, UBC, UBE2L6, USP10.